# KCS21, 3-ketoacyl-CoA synthase 21 (Arabidopsis thaliana)

Lipid-related gene in the LIPID MAPS Proteome Database (LMP009702). Gene ID 834966. UniProt F4K4Q9, Q9FH27.

Synonyms: 3-ketoacyl-CoA synthase 21; K20J1.4; K20J1_4; KCS21
GO function: transferase activity, transferring acyl groups other than amino-acyl groups (IEA)
GO process: fatty acid biosynthetic process (IEA)
GO component: membrane (IEA)
Domains: FAE1/Type III polyketide synthase-like protein; Thiolase-like; Thiolase-like, subgroup